Reaction: decanoyl-CoA:electron-transfer flavoprotein 2,3-oxidoreductase
KEGG reaction R04754

[Equation]
Decanoyl-CoA + FAD <=> trans-Dec-2-enoyl-CoA + FADH2

[Compounds]
FAD (C00016, C27H33N9O15P2)
FADH2 (C01352, C27H35N9O15P2)
Decanoyl-CoA (C05274, C31H54N7O17P3S)
trans-Dec-2-enoyl-CoA (C05275, C31H52N7O17P3S)

[Substrate-product pairs]
Decanoyl-CoA / trans-Dec-2-enoyl-CoA (RC00052)
FAD / FADH2 (RC00126)

[Pathways]
Fatty acid degradation (map00071)
Metabolic pathways (map01100)
Fatty acid metabolism (map01212)

[Modules]
beta-Oxidation (M00087)

[Enzymes]
acyl-CoA oxidase (EC 1.3.3.6)
and (EC 1.3.8.7)
1.3.99.14 cyclohexanone dehydrogenase (EC 1.3.8.8)
(EC 1.3.99.-)

[Orthologs]
acyl-CoA oxidase (ACOX1_3, POX1, K00232): human ACOX1, ACOX3; budding yeast POX1; Arabidopsis ACX3, ACX6, ACX5, AT3G06690, ACX4, ACX1, ACX2
acyl-CoA dehydrogenase (ACADM, acd, K00249): human ACADM; Arabidopsis IBR3
long-chain-acyl-CoA dehydrogenase (ACADL, K00255): human ACADL
acyl-CoA dehydrogenase (fadE, K06445): E. coli fadE

[Cross-references]
RHEA: 28357

[References]
Campbell JW and Cronan JE Jr. The enigmatic Escherichia coli fadE gene is yafH. J Bacteriol 184:3759-64 (2002) PMID:12057976
